Candidate Homo sapiens genes, from OCR of the figure and alias matching: CS, ACO2, ACLY, FH

Caption: A non-classical TCA metabolic pathway localized within the nucleus, where key enzymes catalyze the generation of metabolites required for epigenetic modifications. Acetyl-CoA drives histone acetylation, while NAD+/NADP+ cofactors facilitate histone deacetylation. α-KG serves as a cofactor for demethylation enzymes (HDMs/TETs) to regulate histone/DNA methylation. SDH deficiency leads to succinate accumulation, triggering a reverse reaction catalyzed by FH/MDH2 to sustain the cycle operation
Paper: The role and regulatory mechanisms of the TCA cycle in early embryonic development. Yipan Lai, et al. Front Cell Dev Biol. 2025;13(NA). PMC12491297, F3
Pathway figure: Non-classical TCA metabolic pathway localized within the nucleus, where key enzymes catalyze the generation of metabolites required for epigenetic modifications
